Curated chemical-gene interactions, Comparative Toxicogenomics Database
Organism: Gallus gallus

Interactions in context:
- the compound inhibits the reaction [[6-fluorotestosterone co-treated with Norgestrel] binds to and results in increased activity of AR protein] (PMID 33049310)

Compound: Finasteride (MeSH D018120)
